Caption: Working model describing the regulation of the CYP81D11 promoter in response to -Ile and . The model aims to illustrate that and use different but interdependent signaling pathways to influence promoter activity and that COI1 can influence the promoter through a yet unknown mechanism that is distinct from the well-established -Ile-regulated mechanism merging on the G-boxes. It does not represent stoichiometric ratios between the interacting regulatory proteins. A, Under conditions of increased -Ile levels, COI1 accelerates the degradation of JAZ proteins, thus allowing MYC2 to activate the promoter. MYC2 stringently requires the presence of TGA transcription factors at the as-1-like element, as documented by the representation of the as-1-like sequence and the G-boxes as one functional unit on the DNA (shown in yellow). Activation of the pathway is indicated in red. B, Under conditions of increased levels, the TGA/SCL14 complex is activated. Deletion of the G-boxes, mutation in MYC2, expression of a dominant negative JAZ protein, and impaired -Ile biosynthesis reduce -induced promoter activity by a factor of 3. Since the -induced pathway is still functional in the absence of the G-boxes, the as-1-like sequence and the G-boxes are drawn as two separate entities (shown in yellow). In addition, COI1 influences the promoter even in the absence of its ligand. It remains to be elucidated which proteins are targeted by this COI1 activity, whether this mechanism involves protein degradation, and which trans-factors are involved. Activation of the chemically induced pathway is shown in red.
Paper: Xenobiotic- and Jasmonic Acid-Inducible Signal Transduction Pathways Have Become Interdependent at the Arabidopsis CYP81D11 Promoter. Julia Köster, et al. Plant Physiol. 2012 May;159(1):391-402. PMC3375972, F9
Pathway figure: Working model describing the regulation of the CYP81D11 promoter in response to -Ile and
